# STIPULE

Organism: Arabidopsis thaliana
Source: PlantGSEA

PO:0020041 stipule

Genes (21):
EP3, HDG2, HDG11, UPS5, PRHA, CLE11, CDC48, BAN, PRP4, ATCHR12, P5CS2, CLE3, RLK902, VLN1, LYK4, HB-7, CLE21, HDG12, OBP1, RID2, CKX2

Collection: other
